Type: protein
Organism: Homo sapiens

Curated causal relations that act on it:
FOXP1 (Forkhead box protein P1) increases the expression of [this protein] by transcriptional regulation.
  Evidence (PMID 20175877; Mus musculus, P-19 cell): We identified FoxP1 as a novel marker for midbrain dopamine neurons. Enforced expression of FoxP1 in embryonic stem cells actuates the expression of [this protein], a homeobox protein that is exclusively expressed in midbrain dopaminergic neurons and is required for their differentiation and survival during development and from embryonic stem cells in vitro. We show that FoxP1 can be recruited to the [this protein] locus in embryonic stem cells and regulate [this protein] promoter activity in a dual-luciferase assay.

Regulated entity: PITX3
Identifier: O75364
Protein name: Pituitary homeobox 3